Possible Homo sapiens genes, matched automatically to the figure's text: WNT1, WNT5A, WNT6, WNT7A, WNT8A, WNT8B, WNT10B, WNT2B, WNT16, WNT2, WNT3, WNT7B, WNT11, WNT9A, WNT9B, WNT4, WNT10A, WNT5B, WNT3A, CTNNB1

Caption: Wnt/ β-catenin signaling pathway. Wnt molecules attached to the respective frizzled-receptors made more prone by mechanical force, releasing β-catenin molecules into the cytoplasm, where they are free to participate in other signaling pathways and can travel to the nucleus. Here, they serve as upstream regulators for other molecules.
Paper: Mechanotransduction in Wound Healing and Fibrosis. Britta Kuehlmann, et al. J Clin Med. 2020 May;9(5):1423. PMC7290354, Figure 3
Pathway figure: Wnt/ Beta-catenin signaling pathway
